ACP1: pathway-derived functional interactions
Reactome functional interaction network. Organism: Homo sapiens.

- ACP1 acts on [activation] ARHGAP35.
- ACP1 is functionally linked, without direction, to [same complex, shared input] EFNA1, EPHA2.